Pathway figure: Biology of thermoacidophilic archaea from the order Sulfolobales
Paper: The biology of thermoacidophilic archaea from the order Sulfolobales. April M Lewis, et al. FEMS Microbiol Rev. 2021 Jul;45(4):fuaa063. PMC8557808, F14

Caption: An overview of the central metabolism in Sulfolobales. Dashed arrows indicate pathways, which have not yet been experimentally demonstrated. Abbreviations: F6P, fructose 6-phosphate; DHAP, dihydroxyacetone phosphate; GAP, glyceraldehyde 3-phosphate; D-KDG, 2-keto-3-deoxy-d-gluconate; D-KDGal, 2-keto-3-deoxy-d-galactonate; D-KDA, 2-keto-3-deoxy-d-arabinoate; L-KDA, 2-keto-3-deoxy-l-arabinoate; D-KDX, 2-keto-3-deoxy-d-xylonate; AA, amino acid; ED, Entner–Doudoroff pathway; EMP, Embden–Meyerhof–Parnas pathway; RuMP, reversed ribulose monophosphate pathway; TCA, tricarboxylic acid cycle; 3HP/4HB, 3-hydroxyproprionate/4-hydroxybutyrate cycle; ABC, ATP-binding cassette transporters; RC, respiratory chain.
